Immune Evasion Mechanism and AXL
Immune Evasion Mechanism and AXL. Hye-Youn Son, et al. Front Oncol. 2021;11:756225. PMC8581356, F1

The mechanisms of TAM (in particular AXL) regulation of immune evasion. (A) Modulation of the tumor-immune microenvironment: promotes secretion of various immunosuppressive chemokine. After AXL inhibition, cytokines are decreased (CXCL9, CXCL10, CXCL11), increased (CCL-2, CCL-3, CCL-4, CCL5, CXCL1, CXCL2, CXCL5), or there could be no difference (CXCL12). These changes lead to regulation in the recruitment of specific immune cells (monocytes, macrophages, CD8+ T cells, NK cells). (B) Promoting T cell exclusion. AXL expression is significantly correlated with the expression of genes encoding CXC chemokine receptor 6 (CXCR6) and PD-L1 which prevent T cell activation. Tumors treated with the combination of pharmacological inhibition of AXL and anti-PD-1 presented an increased number of CD8 T cells. (C) Enhancing the immune suppressive activity of regulatory T cells (Tregs). Tumor-specific Tregs can suppress antitumor immune responses against a broad range of tumor antigens, even after being activated by just one tumor-associated antigen. GAS6 induces CD4+ CD25+ Tregs to express CTLA-4 and Foxp3 especially with AXL. These activated Tregs increase the consumption of IL-2 or suppression of IL-2 production to block the activity of T lymphocytes. (D) TAM signaling is involved in the overall stage of NK cell differentiation. Especially, the GAS6/AXL pathway promotes FLT3 ligand-induced human NK cell development and cooperative interaction between the GAS6/AXL pathway and IL-15 signaling promotes NK cell differentiation. In the absence of AXL, IL-15 failed to activate several downstream signaling pathways, including PI3K, AKT, and ERK1/2. (E) Suppress innate immune response. TAM signaling and type I IFN receptors inhibit the inflammatory response in macrophages and dendritic cells (DCs) by expressing the genes encoding the cytokine suppressors SOCS1 and SOCS3. In case of DCs, they serve as “presentation platforms” for GAS6 which triggers STAT1-dependent cascade with type I IFN. TAM also activates phagocytosis of DCs and macrophages to clear apoptotic cell corpses which could induce immune responses. (F) Inhibit apoptosis. The GAS6/AXL pathway is important in limiting apoptosis which involves activating survival signaling mediated by AKT, CREB, BCL-XL, and Survivin. It also suppresses phosphorylation of BAD that initiates apoptosis and activate ERK1/2 signaling.

Candidate Homo sapiens genes, from OCR of the figure and alias matching: CCL2, CCL3, CCL4, CCL5, AXL, CXCR6, CTLA4, FOXP3, TAM, SOCS1, SOCS3
Candidate Mus musculus genes, from OCR of the figure and alias matching: Cxcl9, Cxcl11, Cxcl10, Ccl2, Ccl3, Ccl4, Ccl5, Axl, Cxcr6, Ctla4, Foxp3, Flt3l, Socs1, Socs3
